Receptor: Gpr152
Organism: Mus musculus
Protein name: Probable G protein-coupled receptor 152

Ligands in cell-cell communication lists:
Adipoq (Adiponectin): listed by LIANA mouse consensus
Bdnf (Neurotrophic factor BDNF precursor form): listed by LIANA mouse consensus
Bmp10 (Bone morphogenetic protein 10): listed by LIANA mouse consensus
Ccl4 (C-C motif chemokine 4): listed by LIANA mouse consensus
Gast (Gastrin): listed by LIANA mouse consensus
Igf2 (Insulin-like growth factor 2): listed by LIANA mouse consensus